A KEGG ortholog group

[Pathways]
* Two-component system (map02020)

[Functional classification]
* KEGG Orthology (KO) > Brite Hierarchies > Protein families: signaling and cellular processes > Two-component system
* Two-component system > LuxR family > TtrS-TtrR (tetrathionate respiration)

This ortholog is two-component system, LuxR family, response regulator TtrR.
KEGG ortholog K13041
Symbol: ttrR

[Cross-references]
* COG: COG4566
* GO: 0000156

[References]
* Price-Carter M et al. The alternative electron acceptor tetrathionate supports B12-dependent anaerobic growth of Salmonella enterica serovar typhimurium on ethanolamine or 1,2-propanediol. J Bacteriol 183:2463-75 (2001) PMID:11274105
* Hensel M et al. The genetic basis of tetrathionate respiration in Salmonella typhimurium. Mol Microbiol 32:275-87 (1999) PMID:10231485
